The Synthetic Ion Channel with Redox-active Ferrocene (ICRF) Family (TC 1.D.44)

Transporter Classification Database family. Class 1: Channels/Pores; subclass 1.D: Non-Ribosomally Synthesized Channels.

The synthesis, cation binding and transmembrane conductive properties of a novel synthetic ion channel compound containing a redox-active ferrocene unit have been described by Tsikolia et al. 2009. Fluorescence spectroscopy was used to demonstrate that the channel supports multiple ion coordination and association constants for 1:1 and 1:2 (channel:cation) coordination for both Na+ and K+. Experiments using a black lipid membrane preparation revealed that this compound functioned effectively as an ion channel for both ions, and 23Na+ NMR spectroscopy revealed a Na+ flux, at least 5 times higher than ion transport rates by monensin. Furthermore, oxidation of the redox-active centre (Fe2+ to Fe3+) effectively inhibited ion transport.